NADH + (S)-1-Pyrroline-5-carboxylic acid = NAD+ + L-Proline ( Arginine and Proline metabolism )

Organism: Homo sapiens
Source: INOH (Pathway Commons 12) MI0034911

Steps:

Step 1. Oxidation/reduction
Inputs: NADH + (S)-1-Pyrroline-5-carboxylic acid
Outputs: L-Proline + NAD+
Reversible.
Location: cell
Catalyst: PYCRL (PYCR3) | PYCR1

Genes (2): PYCR1, PYCR3